ubenimex
Mus musculus, Comparative Toxicogenomics Database, MeSH C012211

Effects on cell and tissue processes:
- [ubenimex results in decreased response to X-ray] which affects leukocyte homeostasis, in Leukocytes (PMID 38484825)
- ubenimex results in decreased response to X-ray, in Leukocytes (PMID 38484825)
- ubenimex results in decreased response to X-ray, in Blood Platelets (PMID 38484825)
